taurodeoxycholate (Homo sapiens): relations recorded in Recon X
These relations were computed from reaction records, so a cited paper may support only one of the underlying steps.

taurodeoxycholate is produced from deoxycholoyl-CoA(4-) [PMID 10884298, 11980911]; taurine [PMID 10884298, 11980911].
taurodeoxycholate is used to produce deoxycholoyl-CoA(4-) [PMID 10884298, 11980911]; taurine [PMID 10884298, 11980911].
taurodeoxycholate reacts with coenzyme A(4-) [PMID 10884298, 11980911].